E3 ubiquitin ligase: Pja1 (praja ring finger ubiquitin ligase 1)
Species: Mus musculus
Database: UbiBrowser, known E3 ligase substrates
Description: E3 family: RING

Substrates (2):
- Maged1 (MAGE family member D1): PMID 22199232
- Slc6a4 (solute carrier family 6 (neurotransmitter transporter, serotonin), member 4): Taken together, these results indicate that DGKdelta interacts with SERT and induces SERT degradation in an activity-dependent manner through the Praja-1 ubiquitin ligase-proteasome system; PMID 31891772
